2-(6-oxo-1-oxaspiro[2.5]octa-4-glucosyl)-6-hydroxy-1-benzofuran-3-one (cpd32956) in ModelSEED biochemistry

formula C21H22O10, charge 0, mass 434.399; SMILES O=C1c2ccc(O)cc2OC1C1OC12C=CC(O[C@@H]1O[C@H](CO)[C@@H](O)[C@H](O)[C@H]1O)C=C2; InChIKey LYAYHRQWYQGYJH-AOFOMWIKSA-N

MetaCyc CPD-17479

Formed in:
- Donor-H2 + 2-[hydroperoxy-(4-glucosyl-hydroxyphenyl)methyl]-6-hydroxy-1-benzofuran-3-one <=> H2O + Acceptor + 2-(6-oxo-1-oxaspiro[2.5]octa-4-glucosyl)-6-hydroxy-1-benzofuran-3-one (rxn46289)
Consumed in:
- O2 + 2-(6-oxo-1-oxaspiro[2.5]octa-4-glucosyl)-6-hydroxy-1-benzofuran-3-one <=> H2O2 + 6-hydroxy-2-(4-glucosyl-phenoxymethylene)-benzofuran-3-one (rxn42973)